Reaction: H2O + Ala-Gly-Ala <-> Alanine + Gly-Ala (SABIO-RK)

Lactococcus lactis subsp. lactis bv. Diacetylactis: Aminopeptidases (EC 3.4.11), pepT (Q76HM5). Source: Characterization and kinetic analysis of enzyme-substrate recognition by three recombinant lactococcal tripeptidases (PMID 15752689).
  H2O + Ala-Gly-Ala => Gly-Ala + Alanine; rate law Michaelis-Menten; recombinant; pH 7.5, 37 °C; Km(Ala-Gly-Ala) 0.000598 ± 0.000129 M, kcat 713 ± 68 s^-1, kcat/Km(Ala-Gly-Ala) 1.19e+06 M^-1 s^-1